# 3,5,6-Trichloropyridin-2-ol
KEGG compound C22282

## Properties
  Formula: C5H2Cl3NO
  Exact mass: 196.9202
  Mol weight: 198.4345

## Reactions
  3,5,6-Trichloropyridin-2-ol + FADH2 + Oxygen <=> 3,6-Dichloropyridine-2,5-dione + Cl- + FAD + H2O (R12617, EC 1.14.14.172)

## Cross-references
  CAS: 6515-38-4
  ChEMBL: CHEMBL3186214
  PDB-CCD: F4Z[PDBj]
